Organism: Mycobacterium tuberculosis H37Rv
Source: RegPrecise 3
Regulator type: RNA regulatory element
Size: 5 genes in 2 operons
Method: comparative genomics reconstruction; positions are relative to the first gene's start codon

Regulated operons:
- thiO-thiS-thiG. Element: CCTGTAGACACGGGA... at -100 (score 45.6). Genes: thiO (Rv0415): Glycine oxidase ThiO (EC 1.4.3.19); thiS (Rv0416): Sulfur carrier protein ThiS; thiG (Rv0417): Thiazole biosynthesis protein ThiG.
- thiC-thiD. Element: GGGGTACCCACGCGG... at -102 (score 54.5). Genes: thiC (Rv0423c): Thiamin biosynthesis protein ThiC; thiD (Rv0422c): Phosphomethylpyrimidine kinase (EC 2.7.4.7).

Regulon: TPP regulon
Biological process: Thiamine biosynthesis
Effector: Thiamine pyrophosphate
Regulator family: RF00059
Regulog: TPP - Mycobacteriaceae
